MYO9A (myosin IXA)
Signalling relations curated in SPIKE. Organism: Homo sapiens.

Member of: Myo (family)
Interacts with: GCOM1 (Y2H) [PMID 16169070]; POLR2M (IP) [PMID 16169070]; CDC42 (IP) [PMID 16169070]; NFKBIB (Y2H) [PMID 17145710]